Piperideine + trans-Cinnamate <=> (-)-Sedamine
KEGG reaction R08422

Equation
Piperideine + trans-Cinnamate <=> (-)-Sedamine

Compounds
trans-Cinnamate (C00423, C9H8O2)
Piperideine (C06181, C5H9N)
(-)-Sedamine (C10171, C14H21NO)

Substrate-product pairs
trans-Cinnamate / (-)-Sedamine (RC02177)
Piperideine / (-)-Sedamine (RC02214)

Pathways
Tropane, piperidine and pyridine alkaloid biosynthesis (map00960)

Comment
multi-step reaction
incomplete reaction
